MNXR194014: reaction in the MetaNetX namespace

Reaction: PMF [side 1] + alpha-D-Tyv-(1->3)-beta-D-Man-(1->4)-alpha-L-Rha-(1->3)-alpha-D-Gal-PP-Und [side 2] = PMF [side 2] + alpha-D-Tyv-(1->3)-beta-D-Man-(1->4)-alpha-L-Rha-(1->3)-alpha-D-Gal-PP-Und [side 1]
Mass and charge balanced. Transport between compartments.
Compounds:
- PMF (MNXM01; mnx:PMF), H, charge 1, SMILES [H+]
- alpha-D-Tyv-(1->3)-beta-D-Man-(1->4)-alpha-L-Rha-(1->3)-alpha-D-Gal-PP-Und (MNXM1132496; metacycM:CPD-23738), C79H130O24P2, charge -2, SMILES CC(C)=CCC/C(C)=C/CC/C(C)=C/CC/C(C)=C\CC/C(C)=C\CC/C(C)=C\CC/C(C)=C\CC/C(C)=C\CC/C(C)=C\CC/C(C)=C\CC/C(C)=C\COP(=O)([O-])OP(=O)([O-])O[C@H]1O[C@H](CO)[C@H](O)[C@H](O[C@@H]2O[C@@H](C)[C@H](O[C@@H]3O[C@H](CO)[C@@H](O)[C@H](O[C@H]4O[C@H](C)[C@@H](O)C[C@@H]4O)[C@@H]3O)[C@@H](O)[C@H]2O)[C@H]1O
EC numbers: 7.5.99.a

The same reaction in each source database:
- MetaCyc TRANS-RXN-434: alpha-D-Tyv-(1->3)-beta-D-Man-(1->4)-alpha-L-Rha-(1->3)-alpha-D-Gal-PP-Und [inside] + H+ [outside] => alpha-D-Tyv-(1->3)-beta-D-Man-(1->4)-alpha-L-Rha-(1->3)-alpha-D-Gal-PP-Und [outside] + H+ [inside]
